Organism: Clostridium sp. OhILAs
Source: RegPrecise 3
Regulator type: RNA regulatory element
Size: 3 genes in 1 operons
Method: comparative genomics reconstruction; positions are relative to the first gene's start codon

Regulated operons:
Operon infC-rpmI-rplT
  Element: GTAAACAAAGAAGAA... at -271 (score 35.6)
  infC (Clos_1978): Translation initiation factor 3
  rpmI (Clos_1977): LSU ribosomal protein L35p
  rplT (Clos_1976): LSU ribosomal protein L20p

Regulon: L20_leader regulon
Biological process: Ribosome biogenesis
Regulator family: RF00558
Regulog: L20_leader - Clostridiaceae
